D-Alanine metabolism (pathway)

ModelSEED model template for mycobacteria. Each reaction is followed by the functional roles that bring it into a model.

L-Alanine <=> D-Alanine (rxn00283; conditional)
  requires: Alanine racemase, biosynthetic (EC 5.1.1.1) OR Alanine racemase, catabolic (EC 5.1.1.1) OR Alanine racemase (EC 5.1.1.1)
2-Oxoglutarate + D-Alanine <=> Pyruvate + D-Glutamate (rxn00849; conditional)
  requires: D-alanine aminotransferase (EC 2.6.1.21) OR D-amino-acid transaminase (EC 2.6.1.21)
Pyruvate + D-Amino acid <=> D-Alanine + 2-Oxo acid (rxn05982; conditional)
  requires: D-amino-acid transaminase (EC 2.6.1.21)
ATP + D-Alanine + (D-Ala1->2Gro-1-P)n <=> ADP + Phosphate + H+ + D-Alanyl-alanyl-poly(glycerolphosphate) (rxn06669; conditional)